# 5-carboxymethyl-2-hydroxymuconic-semialdehyde:NAD+ oxidoreductase
KEGG reaction R04418

## Equation
2-Hydroxy-5-carboxymethylmuconate semialdehyde + NAD+ + H2O <=> 5-Carboxymethyl-2-hydroxymuconate + NADH + H+

## Compounds
  H2O (C00001, H2O)
  NAD+ (C00003, C21H28N7O14P2)
  NADH (C00004, C21H29N7O14P2)
  H+ (C00080, H)
  5-Carboxymethyl-2-hydroxymuconate (C04186, C8H8O7)
  2-Hydroxy-5-carboxymethylmuconate semialdehyde (C04642, C8H8O6)

## Substrate-product pairs
  NAD+ / NADH (RC00001)
  5-Carboxymethyl-2-hydroxymuconate / 2-Hydroxy-5-carboxymethylmuconate semialdehyde (RC00254)

## Pathways
  Tyrosine metabolism (map00350)
  Metabolic pathways (map01100)
  Microbial metabolism in diverse environments (map01120)
  Degradation of aromatic compounds (map01220)

## Modules
  Homoprotocatechuate degradation, homoprotocatechuate => 2-oxohept-3-enedioate (M00533)

## Enzymes
  1.2.1.46 formaldehyde dehydrogenase (EC 1.1.1.312)
  5-carboxymethyl-2-hydroxymuconic-semialdehyde dehydrogenase (EC 1.2.1.60)

## Orthologs
  5-carboxymethyl-2-hydroxymuconic-semialdehyde dehydrogenase (hpaE, hpcC, K00151)
  2-hydroxy-4-carboxymuconate semialdehyde hemiacetal dehydrogenase (ligC, K10219)

## Cross-references
  RHEA: 15684
